Prkrip1 (MGI:MGI:1914051)
Organism: Mus musculus
Type: Gene Ontology causal activity model

Annotated activities:
- Prkrip1 has double-stranded RNA binding [direct assay: PMID 12679338]
- Prkrip1 acts causally upstream of or within negative regulation of phosphorylation [direct assay: PMID 12679338]
- Prkrip1 acts causally upstream of or within negative regulation of protein kinase activity [direct assay: PMID 12679338]
- Prkrip1 has protein binding; input Gkap1 [physical interaction: PMID 12679338]
- Prkrip1 has protein kinase binding [direct assay: PMID 12679338]
- Prkrip1 has protein kinase inhibitor activity [direct assay: PMID 12679338]
Other statements:
- Prkrip1 (located in nucleolus) [direct assay: PMID 12679338]